ASB3: pathway-derived functional interactions
Reactome functional interaction network. Organism: Homo sapiens.

ASB3 is acted on by [catalysis] COPS2, COPS3, COPS4, COPS5, COPS6, COPS7A, COPS7B, COPS8, GPS1.
ASB3 is functionally linked, without direction, to [same complex, shared input] CAND1, CCDC22, COMMD1, DCUN1D1, NEDD8, UBE2F.
ASB3 is functionally linked, without direction, to [same complex] CUL5, ELOB, ELOC, RNF7.